EC 2.4.1.5: dextransucrase (BRENDA) (part 8 of 9)
Reaction: Sucrose + [(1->6)-alpha-D-glucosyl]n = D-fructose + [(1->6)-alpha-D-glucosyl]n+1

Protein in Leuconostoc mesenteroides B?512F: studied in [Diez-Municio 2012]
Natural substrates and products in Leuconostoc mesenteroides B?512F: sucrose + [(1->6)-alpha-D-glucosyl]n -> D-fructose + [(1->6)-alpha-D-glucosyl]n+1 [Diez-Municio 2012]
Substrates and products in Leuconostoc mesenteroides B?512F: the enzyme also catalyzes the hydrolysis of sucrose to give D-glucose and D-fructose. Leucrose (alpha-D-Glu-(1->5)-D-Fru) formation is attributed to the minor capacity of free D-fructose to act as acceptor in the dextransucrase-catalyzed reactions, formation of leucrose by action of dextransucrase is favored at high fructose concentration. Once the availability of sucrose is very limited, lactulosucrose can then act as donor substrate [Diez-Municio 2012]; sucrose + lactulose -> D-fructose + lactulosucrose (product: i.e. beta-D-Gal-(1->4)-beta-D-Fru-(2->1)-alpha-D-Glu, structure determination by NMR, overview) [Diez-Municio 2012]; sucrose + [(1->6)-alpha-D-glucosyl]n -> D-fructose + [(1->6)-alpha-D-glucosyl]n+1 (sucrose is the preferred donor substrate) [Diez-Municio 2012]

Protein in Leuconostoc mesenteroides NRRL B-1299: NRRL B-1299 [Kobayashi 1976, Kobayashi 1975]; dsrE (Q8G9Q2) (NRRL B-1299) [Fabre 2005]
Substrates and products in Leuconostoc mesenteroides NRRL B-1299: sucrose + (1,6-alpha-D-glucosyl)n -> D-fructose + (1,6-alpha-D-glucosyl)n+1 [Kobayashi 1976, Kobayashi 1975]; the enzyme catalyzes the formation of both alpha-1,6 and alpha1,2-glycosidic linkages. The catalytic domain CD1 is specific for the synthesis of alpha-1,6 glucosidic bonds and CD2 only catalyzes the formation of alpha-1,2 linkage [Fabre 2005]

Protein in Leuconostoc mesenteroides B-512F: studied in [Argueello-Morales 2005, Majumder 2007, Lee 2008]
Substrates and products in Leuconostoc mesenteroides B-512F: sucrose + (1,6-alpha-D-glucosyl)n -> D-fructose + (1,6-alpha-D-glucosyl)n+1 [Argueello-Morales 2005, Majumder 2007]; glucose transfer from sucrose to dextrans leading to polymerization with release of D-fructose, the enzyme contains an active site His residue as well as an essential lysine residue [Majumder 2007]; the enzyme synthesizes isomaltooligosaccharide, a promising dietary component with prebiotic effect, the long-chain IMOs are preferred to short chain ones owing to the longer persistence in the colon, optimization of synthesis of long-chain IMOs, overview [Lee 2008]

Protein in Leuconostoc mesenteroides FT045B: a constitutive mutant of Leuconostoc mesenteroides FT045B [Vettori 2012]
Natural substrates and products in Leuconostoc mesenteroides FT045B: sucrose + [(1->6)-alpha-D-glucosyl]n -> D-fructose + [(1->6)-alpha-D-glucosyl]n+1 (product: the structure of the commercial B-512F dextran synthesized by strain B-512F dextran sucrase is composed of D-glucose residues, containing 95% alpha-(1,6) linkages in the main chains and 5% alpha-(1,3) branch linkages) [Vettori 2012]; sucrose + [(1->6)-alpha-D-glucosyl]n -> D-fructose + [(1->6)-alpha-D-glucosyl]n+1 (product: the structure of the dextran synthesized by strain FT045B dextran sucrase is composed of D-glucose residues, containing 97.9% alpha-(1,6) linkages in the main chains and 2.1% alpha-(1,3) branch linkages) [Vettori 2012]
Substrates and products in Leuconostoc mesenteroides FT045B: sucrose + [(1->6)-alpha-D-glucosyl]n -> D-fructose + [(1->6)-alpha-D-glucosyl]n+1 [Vettori 2012]

Protein in Leuconostoc citreum KM20: LCK_01394 (B1N0B6) [Ko 2012]
Natural substrates and products in Leuconostoc citreum KM20: DexT catalyzes the polymerization of sucrose to dextran via a transglucosyl reaction [Ko 2012]; sucrose + [(1->6)-alpha-D-glucosyl]n -> D-fructose + [(1->6)-alpha-D-glucosyl]n+1 [Ko 2012]
Substrates and products in Leuconostoc citreum KM20: sucrose + [(1->6)-alpha-D-glucosyl]n -> D-fructose + [(1->6)-alpha-D-glucosyl]n+1 (substrate is dextran; product: product analysis by thin layer chromatography) [Ko 2012]

Protein in Streptococcus mutans MTCC 890: studied in [Goyal 2013, Rather 2019]
Natural substrates and products in Streptococcus mutans MTCC 890: sucrose + [(1->6)-alpha-D-glucosyl]n -> D-fructose + [(1->6)-alpha-D-glucosyl]n+1 [Goyal 2013]
Substrates and products in Streptococcus mutans MTCC 890: the enzyme shows hydrolytic and glucosyl transferase activities with sucrose [Goyal 2013]; sucrose + dextran -> ? (dextransucrase exhibits both hydrolytic and transferase activities. It catalyses the transfer of glucosyl residues from sucrose to dextran to form complex polysaccharides) [Rather 2019]

Protein in Pediococcus pentosaceus CRAG3: isolated from fermented cucumber [Shukla 2014b]
Natural substrates and products in Pediococcus pentosaceus CRAG3: sucrose + [(1->6)-alpha-D-glucosyl]n -> D-fructose + [(1->6)-alpha-D-glucosyl]n+1 [Shukla 2014b]
Substrates and products in Pediococcus pentosaceus CRAG3: no activity with raffinose [Shukla 2014b]; sucrose + [(1->6)-alpha-D-glucosyl]n -> D-fructose + [(1->6)-alpha-D-glucosyl]n+1 (best at 5% sucrose in 20 mM sodium acetate buffer) [Shukla 2014b]

Protein in Weissella confusa VTT E-90392: X4QKX0 [Kajala 2015]
Natural substrates and products in Weissella confusa VTT E-90392: sucrose + [(1->6)-alpha-D-glucosyl]n -> D-fructose + [(1->6)-alpha-D-glucosyl]n+1 (substrate is dextran) [Kajala 2015]
Substrates and products in Weissella confusa VTT E-90392: optimization of enzymatic dextran production in wheat bran, overview [Kajala 2015]; sucrose + [(1->6)-alpha-D-glucosyl]n -> D-fructose + [(1->6)-alpha-D-glucosyl]n+1 (substrate is dextran; product: product determination by NMR spectroscopy) [Kajala 2015]

Protein in Leuconostoc mesenteroides MTCC 107: dsrF (B2MUU6), P85080, dsrF (P85089) (dsrF (B2MUU6): isozyme DS-I; isozyme DS-I; P85080: isozyme DS-III; isozyme DS-III; dsrF (P85089): isozyme DS-II; isozyme DS-II) [Ghai 2015]
Natural substrates and products in Leuconostoc mesenteroides MTCC 107: sucrose + [(1->6)-alpha-D-glucosyl]n -> D-fructose + [(1->6)-alpha-D-glucosyl]n+1 [Ghai 2015]
Substrates and products in Leuconostoc mesenteroides MTCC 107: dextran production by dextransucrase over time at pH 7.0, 30°C, overview [Ghai 2015]; sucrose + dextran -> D-fructose + elongated dextran [Ghai 2015]

Protein in Streptococcus mutans E49: E49 [Takashio 1983]
Natural substrates and products in Streptococcus mutans E49: sucrose + (1,6-alpha-D-glucosyl)n -> D-fructose + (1,6-alpha-D-glucosyl)n+1 (participates in glucan synthesis) [Takashio 1983]
Substrates and products in Streptococcus mutans E49: sucrose + (1,6-alpha-D-glucosyl)n -> D-fructose + (1,6-alpha-D-glucosyl)n+1 [Takashio 1983]

Protein in Streptococcus mutans HS6: HS6 [Fukui 1974]
Substrates and products in Streptococcus mutans HS6: purified dextransucrase possesses an invertase-like activity [Fukui 1974]; sucrose + (1,6-alpha-D-glucosyl)n -> D-fructose + (1,6-alpha-D-glucosyl)n+1 [Fukui 1974]

Protein in Leuconostoc mesenteroides B-1299: studied in [de Segura 2006, Nam 2017a]
Substrates and products in Leuconostoc mesenteroides B-1299: sucrose + alpha-D-glucopyranoside -> ? (three homologous series (S1S3) of methyl alpha-D-glucooligosaccharides. Series S2 and S3 are characterized by the presence of alpha(1,2) linkages, in combination with alpha(1,6) bonds. Two parameters, sucrose to acceptor concentration ratio (S/A) and the total sugar concentration (TSC) determine the yield of methyl alpha-D-glucooligosaccharides. The maximum concentration achieved of the first acceptor product, methyl alpha-D-isomaltoside, is 65 mM using a S/A 1:4 and a TSC of 336 g/l. When increasing temperature, a shift of selectivity towards compounds containing alpha(1,2) bonds is observed. The formation of leucrose as a side process reaches values of 32 g/l at high sucrose concentrations) [de Segura 2006]; sucrose + chlorogenic acid -> D-fructose + chlorogenic acid-4'-O-alpha-D-glucopyranoside (production yield of chlorogenic acid-4'-O-alpha-D-glucopyranoside is 44.0% or 141 mM as determined by response surface methodology) [Nam 2017a]

Protein in Leuconostoc mesenteroides NRRL B512-F: studied in [Suwannarangsee 2007]
Substrates and products in Leuconostoc mesenteroides NRRL B512-F: sucrose + dextran -> ? (glucose transfer reaction, determination of the dextransucrase minimal motif involved in dextran binding, strong interaction with dextran is localized between amino acids N1397 and A1527 of the C-terminal domain, GBD-7, and consists of six YG repeats, overview. The motif containing enzyme shows very high affinity for isomaltohexaose and longer dextrans and is involved in polymer formation, overview) [Suwannarangsee 2007]; sucrose + isomaltohexaose -> ? (glucose transfer reaction, determination of the dextransucrase minimal motif involved in dextran binding, strong interaction with dextran is localized between amino acids N1397 and A1527 of the C-terminal domain, GBD-7, and consists of six YG repeats, overview. The motif containing enzyme shows very high affinity for isomaltohexaose and longer dextrans and is involved in polymer formation, overview) [Suwannarangsee 2007]

Protein in Leuconostoc mesenteroides B-512 FMC: studied in [Nam 2009]
Substrates and products in Leuconostoc mesenteroides B-512 FMC: 1'-beta-D-fructofuranosyl alpha-acarbose -> D-fructose + acarbose [Nam 2009]; dextransucrase can possibly transfer acarbose to various types of dextransucrase acceptors [Nam 2009]

Protein in Leuconostoc lactis EG001: C7DT60 (isolated from lactic acid bacteria in Kimchi, a traditional Korean fermented food) [Kim 2010]
Substrates and products in Leuconostoc lactis EG001: sucrose + L-ascorbic acid -> D-fructose + L-ascorbic acid 2-glucoside (recombinant glucansucrase; product: the glycosylated product has the potential as an antioxidant in industrial applications) [Kim 2010]; sucrose + [(1,6)-alpha-D-glucosyl]n -> D-fructose + [(1,6)-alpha-D-glucosyl]n+1 [Kim 2010]

Protein in Leuconostoc citreum NRRL B-742: formerly Leuconostoc mesenteroides B-742 [Rabelo 2011]
Natural substrates and products in Leuconostoc citreum NRRL B-742: dextransucrase promotes the sucrose cleavage polymerizing the glucose into dextran chain and releasing the fructose moiety [Rabelo 2011]; sucrose + [(1->6)-alpha-D-glucosyl]n -> D-fructose + [(1->6)-alpha-D-glucosyl]n+1 [Rabelo 2011]

Protein in Weissella cibaria JAG8: dsrWC (B9UNL6) (isolated from apple, gene dsrWC) [Rao 2014, Mohan Rao 2013]
Natural substrates and products in Weissella cibaria JAG8: sucrose + [(1->6)-alpha-D-glucosyl]n -> D-fructose + [(1->6)-alpha-D-glucosyl]n+1 (production of dextran) [Mohan Rao 2013]
Substrates and products in Weissella cibaria JAG8: sucrose + [(1->6)-alpha-D-glucosyl]n -> D-fructose + [(1->6)-alpha-D-glucosyl]n+1 (production of dextran, optimal at 5% w/v sucrose) [Mohan Rao 2013]

Protein in Latilactobacillus curvatus TMW 1.624 / Ligilactobacillus animalis TMW 1.971 / Limosilactobacillus reuteri TMW 1.106: gene gtf [Ruehmkorf 2013]
Natural substrates and products in Latilactobacillus curvatus TMW 1.624 / Ligilactobacillus animalis TMW 1.971 / Limosilactobacillus reuteri TMW 1.106: sucrose + [(1->6)-alpha-D-glucosyl]n -> D-fructose + [(1->6)-alpha-D-glucosyl]n+1 [Ruehmkorf 2013]
Substrates and products in Latilactobacillus curvatus TMW 1.624 / Ligilactobacillus animalis TMW 1.971 / Limosilactobacillus reuteri TMW 1.106: sucrose + [(1->6)-alpha-D-glucosyl]n -> D-fructose + [(1->6)-alpha-D-glucosyl]n+1 (product: structural properties of exopolysaccharides produced, overview) [Ruehmkorf 2013]

Protein in Enterococcus faecalis: Esawy [Esawy 2016]
Temperature optimum in Enterococcus faecalis: 30 °C (optimum temperature for conversion of glucose to dextran) [Esawy 2016]
Application in Enterococcus faecalis: food industry (immobilized enzyme is used successfully in synthesis of dextran and maltooligosaccharide with good prebiotic and fibrinolytic activities. Dextran 38397 and 125471 Da are yielded at enzyme protein concentration 4.78 and 5.78 mg, respectively. Proper dextrans (73378 and 117521 Da) demanded in pharmaceutical applications are achieved at 6% and 12% sucrose concentrations and at 4.78 and 5.78 mg enzyme protein concentration, respectively. Optimum temperature for conversion of glucose to dextran is 30°C (73% and 80% at 5.78 and 4.78 mg enzyme protein concentration, respectively). Varieties of maltooligosaccharides are yielded by synergistic cooperation between sucrose and maltose. Six maltooligosaccharide and three dextrans samples in vitro have prebiotic effect on Lactobacillus casei with degree of variation. Two samples of maltooligosaccharide with different degree of polymerization (DP) and three samples of dextran with different molecular weight (MW) reported different fibrinolytic activity) [Esawy 2016]

Protein in Leuconostoc mesenteroides Birmingham: Birmingham strain [Bailey 1957]
Substrates and products in Leuconostoc mesenteroides Birmingham: sucrose + (1,6-alpha-D-glucosyl)n -> D-fructose + (1,6-alpha-D-glucosyl)n+1 [Bailey 1957]

Protein in Leuconostoc mesenteroides Sikhae: Sikhae [Rhee 1991]
Substrates and products in Leuconostoc mesenteroides Sikhae: sucrose + (1,6-alpha-D-glucosyl)n -> D-fructose + (1,6-alpha-D-glucosyl)n+1 [Rhee 1991]

Protein in Leuconostoc mesenteroides B-512FM: B-512FM [Tanriseven 1992]
Substrates and products in Leuconostoc mesenteroides B-512FM: sucrose + (1,6-alpha-D-glucosyl)n -> D-fructose + (1,6-alpha-D-glucosyl)n+1 [Tanriseven 1992]

Protein in Leuconostoc mesenteroides NRRL B-1416: NRRL B-1416 [Kobayashi 1986a, Yokoyama 1985]
Substrates and products in Leuconostoc mesenteroides NRRL B-1416: sucrose + (1,6-alpha-D-glucosyl)n -> D-fructose + (1,6-alpha-D-glucosyl)n+1 [Kobayashi 1986a, Yokoyama 1985]

Protein in Leuconostoc mesenteroides IAM 1046: IAM 1046 [Suzuki 1975]
Substrates and products in Leuconostoc mesenteroides IAM 1046: sucrose + (1,6-alpha-D-glucosyl)n -> D-fructose + (1,6-alpha-D-glucosyl)n+1 [Suzuki 1975]

Protein in Leuconostoc mesenteroides B-1375: B-1375 [Yokoyama 1985]
Substrates and products in Leuconostoc mesenteroides B-1375: sucrose + (1,6-alpha-D-glucosyl)n -> D-fructose + (1,6-alpha-D-glucosyl)n+1 [Yokoyama 1985]

Protein in Streptococcus mutans 6715: 6715 [Chludzinski 1974]
Substrates and products in Streptococcus mutans 6715: sucrose + (1,6-alpha-D-glucosyl)n -> D-fructose + (1,6-alpha-D-glucosyl)n+1 [Chludzinski 1974]

Protein in Leuconostoc mesenteroides B-742CB: B-742CB [Park 2001, Yoon 2004, Ryu 2004]
Substrates and products in Leuconostoc mesenteroides B-742CB: sucrose + (1,6-alpha-D-glucosyl)n -> D-fructose + (1,6-alpha-D-glucosyl)n+1 [Park 2001]

Protein in Leuconostoc mesenteroides IBT-PQ: IBT-PQ [Chellapandian 1998]
Substrates and products in Leuconostoc mesenteroides IBT-PQ: sucrose + (1,6-alpha-D-glucosyl)n -> D-fructose + (1,6-alpha-D-glucosyl)n+1 [Chellapandian 1998]

Protein in Limosilactobacillus reuteri 121: studied in [Kralj 2005]
Substrates and products in Limosilactobacillus reuteri 121: triple mutation N1134S/N1135E/S1136V converts glucosyltransferase from a mainly alpha-(1,4) (about 45%, reuteran) to a mainly alpha-(1,6) (about 80%, dextran) synthesizing enzyme. Mutant enzyme P1026V/I1029V/N1134S/N1135E/S1136V synthesizes an alpha-glucan containing only a very small percentage of alpha-(1,4) glucosidic linkages (about 5%) and a further increased percentage of alpha-(1,6) glucosidic linkages (about 85%) [Kralj 2005]

Substrates and products in Leuconostoc mesenteroides NRRL B-23192: luteolin + sucrose -> luteolin-3'-O-alpha-D-glucopyranoside + luteolin-4'-O-alpha-D-glucopyranoside (44% conversion; product: luteolin-3'-O-alpha-D-glucopyranoside is the major product) [Bertrand 2006]; myricetin + sucrose -> ? (49% conversion) [Bertrand 2006]

Protein in Leuconostoc mesenteroides Lm 28: studied in [Iliev 2008]
Substrates and products in Leuconostoc mesenteroides Lm 28: wild-type and mutant enzymes from strain Lm M286 produce a resistant glucan, based on endo-dextranase and amyloglucosidase hydrolysis. The extracellular enzymes from strain Lm M286 catalyse acceptor reactions and transfer the glucose unit from sucrose to maltose to produce glucooligosaccharides , synthesisis of a dextran-type polysaccharide, overview [Iliev 2008]

Protein in Leuconostoc mesenteroides subsp. dextranicum NRRL B-1146: studied in [Majumder 2008, Singh 2008]
Substrates and products in Leuconostoc mesenteroides subsp. dextranicum NRRL B-1146: sucrose + [(1,6)-alpha-D-glucosyl]n -> D-fructose + [(1,6)-alpha-D-glucosyl]n+1 [Singh 2008]

Protein in Leuconostoc citreum HJ-P4: DS (A9ZRX3) (gene LcDS) [Yi 2009]
Substrates and products in Leuconostoc citreum HJ-P4: the recombinant enzyme successfully produces a series of isomaltooligosaccharides from sucrose and maltose, on the basis of its transglycosylation activity [Yi 2009]

Protein in Weissella cibaria LBAE K39: isolated from wheat sourdough, single copy gene [Amari 2013]
Natural substrates and products in Weissella cibaria LBAE K39: sucrose + [(1->6)-alpha-D-glucosyl]n -> D-fructose + [(1->6)-alpha-D-glucosyl]n+1 [Amari 2013]

Protein in Weissella confusa LBAE C39-2: A0A5E8F621 (isolated from wheat sourdough, single copy gene) [Amari 2013]
Natural substrates and products in Weissella confusa LBAE C39-2: sucrose + [(1->6)-alpha-D-glucosyl]n -> D-fructose + [(1->6)-alpha-D-glucosyl]n+1 [Amari 2013]

Protein in Leuconostoc mesenteroides IBUN 91.2.98: studied in [Florez Guzman 2018]
Substrates and products in Leuconostoc mesenteroides IBUN 91.2.98: sucrose -> D-fructose + dextran (the produced dextran has a molecular size of 800-1000 kDa) [Florez Guzman 2018]

Protein in Leuconostoc mesenteroides B-512 F/KM: studied in [Son 2020]
Substrates and products in Leuconostoc mesenteroides B-512 F/KM: sucrose + stevioside -> 13-O-beta-sophorosyl-19-O-beta-isomaltosyl-steviol + 13-O-(beta-(1->6) glucosyl)-beta-glucosylsophorosyl-19-O-beta-isomaltosyl-steviol + 13-O-beta-sophorosyl-19-O-beta-isomaltotriosyl-steviol [Son 2020]

Protein in Limosilactobacillus ingluviei DSM 14792: A0A0R2GUC5 [Chen 2019]
Substrates and products in Limosilactobacillus ingluviei DSM 14792: sucrose -> D-fructose + ? (dextransucrase capable of producing a dextran polysaccharide with four types of linkages, including 69% (alpha1->6), 24% (alpha1->3), 6% (alpha1->4), and 1% (alpha1->2)) [Chen 2019]

Protein in Weissella cibaria RBA12: studied in [Baruah 2017]
Substrates and products in Weissella cibaria RBA12: sucrose + D-glucose -> D-fructose + isomalto-oligosaccharide + isomaltose + leucrose (isomalto-oligosaccharides from DP3 to DP5 along with isomaltose 44 (DP2) and leucrose (DP2) are synthesized) [Baruah 2017]

Protein in Leuconostoc mesenteroides CICC-21724: studied in [Lan 2020]
Substrates and products in Leuconostoc mesenteroides CICC-21724: sucrose -> D-fructose + dextran [Lan 2020]

Protein in Leuconostoc lactis KU665298: studied in [Devi 2018]
Substrates and products in Leuconostoc lactis KU665298: sucrose -> D-fructose + dextran [Devi 2018]

Protein in Leuconostoc mesenteroides FT 045 B: studied in [Contiero 2006]

Protein in Leuconostoc mesenteroides NRRL B-640: studied in [Purama 2008a, Purama 2008b, Purama 2010]

References:
[Bailey 1957] Bailey, R.W.; Barker, S.A.; Bourne, E.J.; Stacey, M. Immunopolysaccharides. Part VI. The isolation and properties of the dextransucrase of Betacoccus arabinosaceous (1957), J. Chem. Soc., 1957, 3530-3536.
[Rhee 1991] Rhee, S.H.; Lee, C.H. Properties of dextransucrase from Leuconostoc mesenteroides (1991), J. Microbiol. Biotechnol., 1, 176-181.
[Tanriseven 1992] Tanriseven, A.; Robyt, J.F. Inhibition of dextran synthesis by acceptor reactions of dextransucrase, and the demonstration of a separate acceptor (1992), Carbohydr. Res., 225, 321-329.
[Takashio 1983] Takashio, M.; Okami, Y. Effect of ribocitrin on glucan synthesizing enzymes of Streptococcus mutans E49 (1983), Agric. Biol. Chem., 47, 2161-2171.
[Kobayashi 1986a] Kobayashi, M.; Yokoyama, I.; Matsuda, K. Substrate binding sites of Leuconostoc dextransucrase evaluated by inhibition kinetics (1986), Agric. Biol. Chem., 50, 2585-2590.
[Kobayashi 1976] Kobayashi, M.; Matsuda, K. Purification and properties of the extracellular dextransucrase from Leuconostoc mesenteroides NRRL B-1299 (1976), J. Biochem., 79, 1301-1308.
[Suzuki 1975] Suzuki, D.; Kobayashi, T. Purification of dextransucrase and branching factor in dextran synthesis (1975), Agric. Biol. Chem., 39, 557-558.
[Kobayashi 1975] Kobayashi, M.; Matsuda, K. Purification and characterization of two activities of the intracellular dextransucrase from Leuconostoc mesenteroides NRRL B-1299 (1975), Biochim. Biophys. Acta, 397, 69-79.
[Yokoyama 1985] Yokoyama, I.; Kobayashi, M.; Matsuda, K. Purification of the dimeric form of dextransucrase from Leuconostoc mesenteroides strains NRRL B-146 and B-1375 (1985), Agric. Biol. Chem., 49, 1385-1391.
[Fukui 1974] Fukui, K.; Fukui, Y.; Moriyama, T. Purification and properties of dextransucrase and invertase from Streptococcus mutans (1974), J. Bacteriol., 118, 796-804.
[Chludzinski 1974] Chludzinski, A.M.; Germaine, G.R.; Schachtele, C.F. Purification and properties of dextransucrase from Streptococcus mutans (1974), J. Bacteriol., 118, 1-7.
[Park 2001] Park, M.R.; Ryu, H.J.; Kim, D.; Choe, J.Y.; Robyt, J.F. Characterization of Leuconostoc mesenteroides B-742CB dextransucrase expressed in Escherichia coli (2001), J. Microbiol. Biotechnol., 11, 628-635.
[Chellapandian 1998] Chellapandian, M.; Larios, C.; Sanchez-Gonzalez, M.; Lopez-Munguia, A. Production and properties of a dextransucrase from Leuconostoc mesenteroides IBT-PQ isolated from 'pulque', a traditional Aztec alcoholic beverage (1998), J. Ind. Microbiol. Biotechnol., 21, 51-56.
[Kralj 2005] Kralj, S.; van Geel-Schutten, I.G.; Faber, E.J.; van der Maarel, M.J.; Dijkhuizen, L. Rational transformation of Lactobacillus reuteri 121 reuteransucrase into a dextransucrase (2005), Biochemistry, 44, 9206-9216.
[Yoon 2004] Yoon, S.H.; Bruce Fulton, D.; Robyt, J.F. Enzymatic synthesis of two salicin analogues by reaction of salicyl alcohol with Bacillus macerans cyclomaltodextrin glucanyltransferase and Leuconostoc mesenteroides B-742CB dextransucrase (2004), Carbohydr. Res., 339, 1517-1529.
[Fabre 2005] Fabre, E.; Bozonnet, S.; Arcache, A.; Willemot, R.M.; Vignon, M.; Monsan, P.; Remaud-Simeon, M. Role of the two catalytic domains of DSR-E dextransucrase and their involvement in the formation of highly alpha-1,2 branched dextran (2005), J. Bacteriol., 187, 296-303.
[Ryu 2004] Ryu, H.J.; Kim, D.; Seo, E.S.; Kang, H.K.; Lee, J.H.; Yoon, S.H.; Cho, J.Y.; Robyt, J.F.; Kim, D.W.; Chang, S.S.; Kim, S.H.; Kimura, A. Identification of amino-acids residues for key role in dextransucrase activity of Leuconostoc mesenteroides B-742CB (2004), J. Microbiol. Biotechnol., 14, 1075-1080.
[Argueello-Morales 2005] Argueello-Morales, M.; Sanchez-Gonzalez, M.; Canedo, M.; Quirasco, M.; Farres, A.; Lopez-Munguia, A. Proteolytic modification of Leuconostoc mesenteroides B-512F dextransucrase (2005), Antonie van Leeuwenhoek, 87, 131-141.
[Bertrand 2006] Bertrand, A.; Morel, S.; Lefoulon, F.; Rolland, Y.; Monsan, P.; Remaud-Simeon, M. Leuconostoc mesenteroides glucansucrase synthesis of flavonoid glucosides by acceptor reactions in aqueous-organic solvents (2006), Carbohydr. Res., 341, 855-863.
[de Segura 2006] de Segura, A.G.; Alcalde, M.; Bernabe, M.; Ballesteros, A.; Plou, F.J. Synthesis of methyl alpha-D-glucooligosaccharides by entrapped dextransucrase from Leuconostoc mesenteroides B-1299 (2006), J. Biotechnol., 124, 439-445.
[Contiero 2006] Contiero, J.; Cortezi, M.; Marconato, J.C.; Franchetti, S.M.; Monti, R. Dextran synthesis by dextransucrase Leuconostoc mesenteroides FT 045 B (2006), Res. J. Biotechnol., 1, 22-27.
[Purama 2008a] Purama, R.K.; Goyal, A. Identification, effective purification and functional characterization of dextransucrase from Leuconostoc mesenteroides NRRL B-640 (2008), Biores. Technol., 99, 3635-3642.
[Purama 2008b] Purama, R.K.; Goyal, A. Screening and optimization of nutritional factors for higher dextransucrase production by Leuconostoc mesenteroides NRRL B-640 using statistical approach (2008), Biores. Technol., 99, 7108-7114.
[Suwannarangsee 2007] Suwannarangsee, S.; Moulis, C.; Potocki-Veronese, G.; Monsan, P.; Remaud-Simeon, M.; Chulalaksananukul, W. Search for a dextransucrase minimal motif involved in dextran binding (2007), FEBS Lett., 581, 4675-4680.
[Majumder 2007] Majumder, A.; Purama, R.K.; Goyal, A. An overview of purification methods of glycoside hydrolase family 70 dextransucrase (2007), Indian J. Microbiol., 47, 197-206.
[Iliev 2008] Iliev, I.; Vassileva, T.; Ignatova, C.; Ivanova, I.; Haertle, T.; Monsan, P.; Chobert, J.M. Gluco-oligosaccharides synthesized by glucosyltransferases from constitutive mutants of Leuconostoc mesenteroides strain Lm 28 (2008), J. Appl. Microbiol., 104, 243-250.
[Lee 2008] Lee, M.S.; Cho, S.K.; Eom, H.J.; Kim, S.Y.; Kim, T.J.; Han, N.S. Optimized substrate concentrations for production of long-chain isomaltooligosaccharides using dextransucrase of Leuconostoc mesenteroides B-512F (2008), J. Microbiol. Biotechnol., 18, 1141-1145.
[Majumder 2008] Majumder, A.; Goyal, A. Enhanced production of exocellular glucansucrase from Leuconostoc dextranicum NRRL B-1146 using response surface method (2008), Biores. Technol., 99, 3685-3691.
[Singh 2008] Singh, A.; Majumder, A.; Goyal, A. Artificial intelligence based optimization of exocellular glucansucrase production from Leuconostoc dextranicum NRRL B-1146 (2008), Biores. Technol., 99, 8201-8206.
[Nam 2009] Nam, S.; Moon, Y.; Kang, J.; Kim, Y.; Robyt, J.; Kim, D. Synthesis, structural analysis and application of novel acarbose-fructoside using levansucrase (2009), Enzyme Microb. Technol., 45, 247-252.
[Yi 2009] Yi, A.R.; Lee, S.R.; Jang, M.U.; Park, J.M.; Eom, H.J.; Han, N.S.; Kim, T.J. Cloning of dextransucrase gene from Leuconostoc citreum HJ-P4 and its high-level expression in E. coli by low temperature induction (2009), J. Microbiol. Biotechnol., 19, 829-835.
[Kim 2010] Kim, Y.M.; Yeon, M.J.; Choi, N.S.; Chang, Y.H.; Jung, M.Y.; Song, J.J.; Kim, J.S. Purification and characterization of a novel glucansucrase from Leuconostoc lactis EG001 (2010), Microbiol. Res., 165, 384-391.
[Amari 2013] Amari, M.; Arango, L.F.; Gabriel, V.; Robert, H.; Morel, S.; Moulis, C.; Gabriel, B.; Remaud-Simeon, M.; Fontagne-Faucher, C. Characterization of a novel dextransucrase from Weissella confusa isolated from sourdough (2013), Appl. Microbiol. Biotechnol., 97, 5413-5422.
[Vettori 2012] Vettori, M.; Franchetti, S.; Contiero, J. Structural characterization of a new dextran with a low degree of branching produced by Leuconostoc mesenteroides FT045B dextransucrase (2012), Carbohydr. Polym., 88, 1440-1444.
[Purama 2010] Purama, R.K.; Agrawal, M.; Goyal, A. Stabilization of dextransucrase from Leuconostoc mesenteroides NRRL B-640 (2010), Indian J. Microbiol., 50 Suppl 1, 57-61.
[Rabelo 2011] Rabelo, M.C.; Fontes, C.M.; Rodrigues, S. Stability Study of Crude Dextransucrase from Leuconostoc citreum NRRL B-742 (2011), Indian J. Microbiol., 51, 164-170.
[Ko 2012] Ko, J.A.; Jeong, H.J.; Ryu, Y.B.; Park, S.J.; Wee, Y.J.; Kim, D.; Kim, Y.M.; Lee, W.S. Large increase in Leuconostoc citreum KM20 dextransucrase activity achieved by changing the strain/inducer combination in an E. coli expression system (2012), J. Microbiol. Biotechnol., 22, 510-515.
[Rao 2014] Rao, T.; Goyal, A. Dextransucrase from Weissella cibaria JAG8 inhibited by lysine and cysteine specific inhibitors (2014), Curr. Enzyme Inhib., 10, 143-149.
[Ruehmkorf 2013] Ruehmkorf, C.; Bork, C.; Mischnick, P.; Ruebsam, H.; Becker, T.; Vogel, R.F. Identification of Lactobacillus curvatus TMW 1.624 dextransucrase and comparative characterization with Lactobacillus reuteri TMW 1.106 and Lactobacillus animalis TMW 1.971 dextransucrases (2013), Food Microbiol., 34, 52-61.
[Goyal 2013] Goyal, D.; Sharma, S.; Mahmood, A. Inhibition of dextransucrase activity in Streptococcus mutans by plant phenolics (2013), Indian J. Biochem. Biophys., 50, 48-53.
[Shukla 2014b] Shukla, R.; Goyal, A. Purified dextransucrase from Pediococcus pentosaceus CRAG3 as food additive (2014), Indian J. Exp. Biol., 52, 1036-1044.
[Diez-Municio 2012] Diez-Municio, M.; Herrero, M.; Jimeno, M.L.; Olano, A.; Moreno, F.J. Efficient synthesis and characterization of lactulosucrose by Leuconostoc mesenteroides B?512F dextransucrase (2012), J. Agric. Food Chem., 60, 10564-10571.
[Kajala 2015] Kajala, I.; Shi, Q.; Nyyssoelae, A.; Maina, N.H.; Hou, Y.; Katina, K.; Tenkanen, M.; Juvonen, R. Cloning and characterization of a Weissella confusa dextransucrase and its application in high fibre baking (2015), PLoS ONE, 10, e0116418.
[Mohan Rao 2013] Mohan Rao, T.J.; Goyal, A. Purification, optimization of assay, and stability studies of dextransucrase isolated from Weissella cibaria JAG8 (2013), Prep. Biochem. Biotechnol., 43, 329-341.
[Ghai 2015] Ghai, K.; Batta, S.; Kocher, G.; Gupta, A. Production, partial purification and kinetic characterization of dextransucrase from Leuconostoc mesenteroides in relation to dextran problem in sugarcane (2015), Sugar Tech., 17, 162-172.
[Florez Guzman 2018] Florez Guzman, G.Y.; Hurtado, G.B.; Ospina, S.A. New dextransucrase purification process of the enzyme produced by Leuconostoc mesenteroides IBUN 91.2.98 based on binding product and dextranase hydrolysis (2018), J. Biotechnol., 265, 8-14 .
[Son 2020] Son, G.; Nguyen, T.T.H.; Park, B.; Kwak, S.; Jin, J.; Kim, Y.M.; Moon, Y.H.; Park, S.; Kim, S.B.; Kim, D. Synthesis and characterization of stevioside having low degree polymerized glucosides using dextransucrase and dextranase (2020), Enzyme Microb. Technol., 132, 109412 .
[Rather 2019] Rather, S.A.; Sharma, S.C.; Mahmood, A. pH dependent effects of sodium ions on dextransucrase activity in Streptococcus mutans (2019), Biochem. Biophys. Rep., 20, 100692 .
[Nam 2017a] Nam, S.H.; Ko, J.A.; Jun, W.; Wee, Y.J.; Walsh, M.K.; Yang, K.Y.; Choi, J.H.; Eun, J.B.; Choi, J.; Kim, Y.M.; Han, S.; Nguyen, T.T.H.; Kim, D. Enzymatic synthesis of chlorogenic acid glucoside using dextransucrase and its physical and functional properties (2017), Enzyme Microb. Technol., 107, 15-21 .
[Esawy 2016] Esawy, M.A.; Gamal, A.A.; Helal, M.M.; Hassan, M.E.; Hassanein, N.M.; Hashem, A.M. Enzymatic synthesis using immobilized Enterococcus faecalis Esawy dextransucrase and some applied studies (2016), Int. J. Biol. Macromol., 92, 56-62 .
[Chen 2019] Chen, Z.; Tian, Y.; Zhang, W.; Guang, C.; Meng, X.; Mu, W. Novel dextransucrase Gtf-DSM, highly similar in sequence to reuteransucrase GtfO, displays unique product specificity (2019), J. Agric. Food Chem., 67, 12806-12815 .
[Baruah 2017] Baruah, R.; Deka, B.; Goyal, A. Purification and characterization of dextransucrase from Weissella cibaria RBA12 and its application in in vitro synthesis of prebiotic oligosaccharides in mango and pineapple juiceEntrapment of purified novel dextransucrase obtained from newly isolated Acetobacter tropicalis and its comparative study of kinetic parameters with free enzymes (2017), LWT-Food Sci. Technol., 84, 449-456 .
[Lan 2020] Lan, W.; Chen, S. Chemical kinetics, thermodynamics and inactivation kinetics of dextransucrase activity by ultrasound treatment (2020), React. Kinet. Mech. Catal., 129, 843-864 .
[Devi 2018] Devi, N.; Azmi, W. Alginate immobilized dextransucrase of Leuconostoc lactis KU665298 for the biocatalytic synthesis of dextran polymer in a bioreactor (2018), Trends Carbohydr. Res., 10, 30-43 .